MNXR175205: DL-2-haloacid dehalogenase

Reaction: Halides + S-2-Hydroxyacids1 = S-2-Haloacids + H2O
Not balanced or not checked.
Compounds:
- Halides (MNXM526184; seedM:cpd27226)
- S-2-Hydroxyacids1 (MNXM681242; seedM:cpd28124), C2H2O3*, charge -1, SMILES [*][C@H](O)C(=O)[O-]
- S-2-Haloacids (MNXM681241; seedM:cpd28123), C2H2O2*2, charge 0, SMILES [*]C([*])C(=O)O
- H2O (WATER; mnx:WATER), H2O, charge 0, SMILES [H]O[H]
EC numbers: 3.8.1.11 (2-haloacid dehalogenase (configuration-retaining))

The same reaction in each source database:
- ModelSEED rxn18914 (DL-2-haloacid dehalogenase; (S)-2-haloacid dehalogenase (configuration-retaining); 2-haloacid dehalogenase (configuration-retaining); 2-haloalkanoic acid dehalogenase; 2-haloalkanoid acid halidohydrolase; 3.8.1.11-RXN.c; DL-DEXr): H2O + S-2-Haloacids = Halides + S-2-Hydroxyacids1
